Metamfetamine (INN)
KEGG drug D08187
Also called: Methamphetamine

Properties
- Formula: C10H15N
- Exact mass: 149.1204
- Mol weight: 149.23

Efficacy
- Psychostimulant, Stimulant (central)

Targets
- SLC6A3 (DAT1)
- SLC6A2 (NAT1)
- SLC6A4 (HTT)
- SLC18A2 (VMAT2)
- SLC18A1 (VMAT1)

Pathways of the targets
- Synaptic vesicle cycle (hsa04721)
- Serotonergic synapse (hsa04726)
- Dopaminergic synapse (hsa04728)
- Amphetamine addiction (hsa05031)

Metabolism
- Enzyme: CYP2D6

Class
- Neuropsychiatric agent
- DG01971  Agents for narcolepsy
- Metabolizing enzyme substrate
- DG01644  CYP2D6 substrate

Classification
- Anatomical Therapeutic Chemical (ATC) classification > N NERVOUS SYSTEM > N06 PSYCHOANALEPTICS > N06B PSYCHOSTIMULANTS, AGENTS USED FOR ADHD AND NOOTROPICS > N06BA Centrally acting sympathomimetics > N06BA03 Metamfetamine
- Drug groups > Neuropsychiatric agent > DG01971  Agents for narcolepsy > DG00968  Methamphetamine
- Drug groups > Metabolizing enzyme substrate > DG01644  CYP2D6 substrate > DG00968  Methamphetamine
- Target-based classification of drugs > Transporters > Solute carrier family > SLC6 > SLC6A2 (NAT1)
- Target-based classification of drugs > Transporters > Solute carrier family > SLC6 > SLC6A3 (DAT1)
- Target-based classification of drugs > Transporters > Solute carrier family > SLC6 > SLC6A4 (HTT)
- Target-based classification of drugs > Transporters > Solute carrier family > SLC18 > SLC18A1 (VMAT1)
- Target-based classification of drugs > Transporters > Solute carrier family > SLC18 > SLC18A2 (VMAT2)
- Drug metabolizing enzymes and transporters [br08309.html] > Drug metabolizing enzymes
- Narcotics and psychotropics in Japan [br08308.html] > Stimulants by Control Act Article 2 Appended Table and Cabinet Order

Comment
- Same as: C07164
- ATC code: N06BA03
- Chemical structure group: DG00968
- Product (DG00968): D02242<JP/US>

Cross-references
- CAS: 537-46-2
- PubChem: 96024877
- ChEBI: 6809
- PDB-CCD: B40[PDBj]
- LigandBox: D08187
- J-GLOBAL: J6.362B
